MNXR164271: reaction in the MetaNetX namespace

Reaction: tetradecanoyl-CoA + a [protein]-L-lysine = H(+) + CoA + N(6)-tetradecanoyl-L-lysine residue
Mass and charge balanced.
Compounds:
- tetradecanoyl-CoA (MNXM1104283; chebi:57385), C35H58N7O17P3S, charge -4, SMILES CCCCCCCCCCCCCC(=O)SCCNC(=O)CCNC(=O)[C@H](O)C(C)(C)COP(=O)([O-])OP(=O)([O-])OC[C@H]1O[C@@H](N2C=NC3=C2N=CN=C3N)[C@H](O)[C@@H]1OP(=O)([O-])[O-]
- a [protein]-L-lysine (MNXM729235; metacycM:Protein-L-lysine), C6H13N2O*2, charge 1, SMILES [*]N[C@@H](CCCC[NH3+])C([*])=O
- H(+) (MNXM1; mnx:PROTON), H, charge 1, SMILES [H+]
- CoA (MNXM727276; chebi:57287), C21H32N7O16P3S, charge -4, SMILES CC(C)(COP(=O)([O-])OP(=O)([O-])OC[C@H]1O[C@@H](N2C=NC3=C2N=CN=C3N)[C@H](O)[C@@H]1OP(=O)([O-])[O-])[C@@H](O)C(=O)NCCC(=O)NCCS
- N(6)-tetradecanoyl-L-lysine residue (MNXM742509; chebi:141129), C20H38N2O2*2, charge 0, SMILES [*]N[C@@H](CCCCNC(=O)CCCCCCCCCCCCC)C([*])=O
EC numbers: 2.3.1.M50

The same reaction in each source database:
- MetaCyc RXN-19325: myristoyl-CoA + a [protein]-L-lysine => a [protein]-N6-myristoyl-L-lysine + coenzyme A + H+
